CellML model, repository ModelEngineering/ExplorerSB: Poh_et_al_hJSMC_model

Publication: PMID 22912702

cell model ion channel small intestine slow wave gastrointestinal tract electrophysiology

Component membrane
  values: V = -73.505 millivolt, R = 8.314 joule per mole kelvin, T = 310 kelvin, F = 96.4853 coulomb per millimole, Cm = 50 picoF
  d(V)/dtime = (-1) / Cm * (i_Na + i_Ca_L + i_Ca_T + i_Kv + i_BK + i_NCX + i_NaK + i_NsK + i_NsNa + I_stim)
Component I_stim
  values: period = 10000 millisecond, Gcouple = 2.6 nanoS, t_ICCpeak = 300 millisecond, t_ICCplateau = 9700 millisecond, t_slope = 600 millisecond, f_1 = 12000 millisecond, f_2 = 300 millisecond, V_ICCrest = -57 millivolt, V_ICCamp = 33.5 millivolt
  stim_start = {period * 0 if time >= period * 0 and time <= period * 1; period * 1 if time >= period * 1 and time <= period * 2; period * 2 if time >= period * 2 and time < period * 3; period * 3 if time >= period * 3 and time < period * 4; otherwise 0}
  local_time = time - stim_start
  I_stim = {Gcouple * (V - (V_ICCrest + V_ICCamp * local_time / f_2)) if local_time < t_ICCpeak; otherwise Gcouple * (V - (V_ICCrest + V_ICCamp * (1 + exp((-f_1) / (2 * t_slope))) * 1 / (1 + exp((local_time - f_2 - 0.5 * f_1) / t_slope))))}
Component L_type_Ca_channel
  values: g_CaL = 1.44 nanoS
  E_Ca = R * T / (2 * F) * ln(Cao / Cai)
  i_Ca_L = g_CaL * O_CaL * (V - E_Ca)
Component L_type_Ca_channel_states
  values: O_CaL = 3.88576e-06, C0 = 0.815465, C1 = 0.152399, C2 = 0.0106805, C3 = 0.000332674, C0Ca = 0.0175888, C1Ca = 0.00328712, C2Ca = 0.000230369, C3Ca = 7.17547e-06, ICa = 8.38124e-08, IVs = 1.11933e-06, IVf = 4.09988e-06, IVfCa = 8.84307e-08, IVsCa = 2.4143e-08, Q10Ca = 2.1
  T_correction_Ca = Q10Ca^((T - 310) / 10)
  alpha = T_correction_Ca * 0.731 * exp(V / 30)
  beta = T_correction_Ca * 0.2149 * exp((-V) / 40)
  alpha_0 = 4 * alpha
  alpha_1 = 3 * alpha
  alpha_2 = 2 * alpha
  alpha_3 = 1 * alpha
  beta_0 = 1 * beta
  beta_1 = 2 * beta
  beta_2 = 3 * beta
  beta_3 = 4 * beta
  phi_f = T_correction_Ca * 0.4742 * exp(V / 10)
  phi_s = T_correction_Ca * 0.05956 * exp((-V) / 40)
  xi_f = T_correction_Ca * 0.01407 * exp((-V) / 300)
  xi_s = T_correction_Ca * 0.01213 * exp(V / 500)
  psi_f = T_correction_Ca * 0.02197 * exp(V / 500)
  psi_s = T_correction_Ca * 0.00232 * exp((-V) / 280)
  omega_f = beta_3 * xi_f * phi_f / (alpha_3 * psi_f)
  omega_s = beta_3 * xi_s * phi_s / (alpha_3 * psi_s)
  omega_sf = xi_s * psi_f / xi_f
  omega_fs = psi_s
  delta = T_correction_Ca * 0.01
  theta = T_correction_Ca * 4 / (1 + 1 / Cai)
  norm = C3 + C2 + C1 + C0 + C3Ca + C2Ca + C1Ca + C0Ca + O_CaL + ICa + IVs + IVf + IVsCa + IVfCa
  d(C3)/dtime = alpha_2 * C2 / norm - (alpha_3 + beta_2 + phi_s + phi_f + theta) * C3 / norm + beta_3 * O_CaL / norm + omega_f * IVf / norm + omega_s * IVs / norm + delta * C3Ca / norm
  d(C2)/dtime = alpha_1 * C1 / norm - (alpha_2 + beta_1 + theta) * C2 / norm + beta_2 * C3 / norm + delta * C2Ca / norm
  d(C1)/dtime = alpha_0 * C0 / norm - (alpha_1 + beta_0 + theta) * C1 / norm + beta_1 * C2 / norm + delta * C1Ca / norm
  d(C0)/dtime = (-(alpha_0 + theta)) * C0 / norm + beta_0 * C1 / norm + delta * C0Ca / norm
  d(C3Ca)/dtime = theta * C3 / norm + alpha_2 * C2Ca / norm - (alpha_3 + beta_2 + phi_f + phi_s + delta) * C3Ca / norm + beta_3 * ICa / norm + omega_f * IVfCa / norm + omega_s * IVsCa / norm
  d(C2Ca)/dtime = theta * C2 / norm + alpha_1 * C1Ca / norm - (alpha_2 + beta_1 + delta) * C2Ca / norm + beta_2 * C3Ca / norm
  d(C1Ca)/dtime = theta * C1 / norm + alpha_0 * C0Ca / norm - (alpha_1 + beta_0 + delta) * C1Ca / norm + beta_1 * C2Ca / norm
  d(C0Ca)/dtime = theta * C0 / norm - (alpha_0 + delta) * C0Ca / norm + beta_0 * C1Ca / norm
  d(O_CaL)/dtime = alpha_3 * C3 / norm - (beta_3 + psi_f + psi_s + theta) * O_CaL / norm + xi_f * IVf / norm + xi_s * IVs / norm + delta * ICa / norm
  d(ICa)/dtime = theta * O_CaL / norm + alpha_3 * C3Ca / norm - (beta_3 + psi_f + psi_s + delta) * ICa / norm + xi_f * IVfCa / norm + xi_s * IVsCa / norm
  d(IVs)/dtime = phi_s * C3 / norm + psi_s * O_CaL / norm + omega_fs * IVf / norm - (omega_s + xi_s + omega_sf + theta) * IVs / norm + delta * IVsCa / norm
  d(IVf)/dtime = phi_f * C3 / norm + psi_f * O_CaL / norm - (omega_f + xi_f + omega_fs + theta) * IVf / norm + omega_sf * IVs / norm + delta * IVfCa / norm
  d(IVsCa)/dtime = theta * IVs / norm + phi_s * C3Ca / norm + psi_s * ICa / norm + omega_fs * IVfCa / norm - (omega_s + xi_s + omega_sf + delta) * IVsCa / norm
  d(IVfCa)/dtime = theta * IVf / norm + phi_f * C3Ca / norm + psi_f * ICa / norm - (omega_f + xi_f + omega_fs + delta) * IVfCa / norm + omega_sf * IVsCa / norm
Component T_type_Ca_channel
  values: g_CaT = 0.0425 nanoS
  E_Ca = R * T / (2 * F) * ln(Cao / Cai)
  i_Ca_T = g_CaT * d_CaT * f_CaT * (V - E_Ca)
Component T_type_Ca_channel_d_gate
  values: d_CaT = 0.0791636, Q10Ca = 2.1
  T_correction_Ca = Q10Ca^((T - 297) / 10)
  d_CaT_inf = 1 / (1 + exp((-(V + 60.5)) / 5.3))
  tau_d_CaT = 1.9058 / T_correction_Ca
  d(d_CaT)/dtime = (d_CaT_inf - d_CaT) / tau_d_CaT
Component T_type_Ca_channel_f_gate
  values: f_CaT = 0.377832, Q10Ca = 2.1
  T_correction_Ca = Q10Ca^((T - 297) / 10)
  f_CaT_inf = 1 / (1 + exp((V + 75.5) / 4))
  tau_f_CaT = 0.38117 * (8.6 + 14.7 * exp((-(V + 50)) * (V + 50) / 900)) / T_correction_Ca
  d(f_CaT)/dtime = (f_CaT_inf - f_CaT) / tau_f_CaT
Component voltage_dep_K_channel
  values: g_Kv = 1.0217 nanoS
  i_Kv = g_Kv * x_Kv * y_Kv * (V - E_K)
  E_K = R * T / F * ln(Ko / Ki)
Component voltage_dep_K_channel_x_gate
  values: x_Kv = 0.147142, Q10K = 3.1
  T_correction_K = Q10K^((T - 297) / 10)
  x_Kv_inf = 1 / (1 + exp((-(V + 43)) / 17.36))
  tau_x_Kv = 4.7803 / T_correction_K
  d(x_Kv)/dtime = (x_Kv_inf - x_Kv) / tau_x_Kv
Component voltage_dep_K_channel_y_gate
  values: y_Kv = 0.999948, Q10K = 3.1
  T_correction_K = Q10K^((T - 297) / 10)
  y_Kv_inf = 1 / (1 + exp((V - 44.9) / 12.0096))
  tau_y_Kv = 763.756 / T_correction_K
  d(y_Kv)/dtime = (y_Kv_inf - y_Kv) / tau_y_Kv
Component Calcium_voltage_activated_potassium_channel
  values: g_BK = 80 nanoS
  E_K = R * T / F * ln(Ko / Ki)
  i_BK = g_BK * O4 * (V - E_K)
Component Calcium_voltage_activated_potassium_channel_states
  values: C0 = 0.483791, C1 = 0.385184, C2 = 0.115003, C3 = 0.0152603, C4 = 0.000759264, O0 = 6.94961e-07, O1 = 5.55637e-08, O2 = 2.85144e-08, O3 = 1.59833e-06, O4 = 1.82114e-06
  alpha = 1 * exp(8.47188 * V / (1 * T))
  beta = 1 * exp((-7.77556) * V / (1 * T))
  k_on = 40633
  k_off_C = 11
  k_off_O = 1.1
  k_C0O0 = 0.02162 * alpha
  k_C1O1 = 0.000869 * alpha
  k_C2O2 = 2.81e-05 * alpha
  k_C3O3 = 0.000781 * alpha
  k_C4O4 = 0.044324 * alpha
  k_O0C0 = 318.108 * beta
  k_O1C1 = 144.174 * beta
  k_O2C2 = 32.6594 * beta
  k_O3C3 = 0.095312 * beta
  k_O4C4 = 0.000106 * beta
  k_C0C1 = 4 * k_on * Cai
  k_C1C2 = 3 * k_on * Cai
  k_C2C3 = 2 * k_on * Cai
  k_C3C4 = 1 * k_on * Cai
  k_C4C3 = 4 * k_off_C
  k_C3C2 = 3 * k_off_C
  k_C2C1 = 2 * k_off_C
  k_C1C0 = 1 * k_off_C
  k_O0O1 = 4 * k_on * Cai
  k_O1O2 = 3 * k_on * Cai
  k_O2O3 = 2 * k_on * Cai
  k_O3O4 = 1 * k_on * Cai
  k_O4O3 = 4 * k_off_O
  k_O3O2 = 3 * k_off_O
  k_O2O1 = 2 * k_off_O
  k_O1O0 = 1 * k_off_O
  norm = C0 + C1 + C2 + C3 + C4 + O0 + O1 + O2 + O3 + O4
  d(C4)/dtime = (-(k_C4C3 + k_C4O4)) * C4 / norm + k_C3C4 * C3 / norm + k_O4C4 * O4 / norm
  d(C3)/dtime = (-(k_C3C2 + k_C3O3 + k_C3C4)) * C3 / norm + k_C2C3 * C2 / norm + k_O3C3 * O3 / norm + k_C4C3 * C4 / norm
  d(C2)/dtime = (-(k_C2C1 + k_C2O2 + k_C2C3)) * C2 / norm + k_C1C2 * C1 / norm + k_O2C2 * O2 / norm + k_C3C2 * C3 / norm
  d(C1)/dtime = (-(k_C1C0 + k_C1O1 + k_C1C2)) * C1 / norm + k_C0C1 * C0 / norm + k_O1C1 * O1 / norm + k_C2C1 * C2 / norm
  d(C0)/dtime = (-(k_C0C1 + k_C0O0)) * C0 / norm + k_C1C0 * C1 / norm + k_O0C0 * O0 / norm
  d(O4)/dtime = (-(k_O4O3 + k_O4C4)) * O4 / norm + k_O3O4 * O3 / norm + k_C4O4 * C4 / norm
  d(O3)/dtime = (-(k_O3O2 + k_O3C3 + k_O3O4)) * O3 / norm + k_O2O3 * O2 / norm + k_C3O3 * C3 / norm + k_O4O3 * O4 / norm
  d(O2)/dtime = (-(k_O2O1 + k_O2C2 + k_O2O3)) * O2 / norm + k_O1O2 * O1 / norm + k_C2O2 * C2 / norm + k_O3O2 * O3 / norm
  d(O1)/dtime = (-(k_O1O0 + k_O1C1 + k_O1O2)) * O1 / norm + k_O0O1 * O0 / norm + k_C1O1 * C1 / norm + k_O2O1 * O2 / norm
  d(O0)/dtime = (-(k_O0O1 + k_O0C0)) * O0 / norm + k_O1O0 * O1 / norm + k_C0O0 * C0 / norm
Component sodium_current
  values: g_Na = 25.1 nanoS
  i_Na = g_Na * O_Na * (V - E_Na)
  E_Na = R * T / F * ln(Nao / Nai)
Component Na_channel_states
  values: O_Na = 1.9676e-06, C1 = 0.0119443, C2 = 0.0109545, C3 = 0.973783, I1 = 0.000126883, I2 = 0.00318975, Q10Na = 2.45
  T_correction_Na = 1 * Q10Na^((T - 297) / 10)
  k_I2I1 = T_correction_Na * 0.0039239 * exp(2.6793 + 0.0061468 * V)
  k_I1O = T_correction_Na * 0.12052 * exp(-9.6028 + 0.083025 * V)
  k_OC1 = T_correction_Na * 2.391 * exp(-13.335 - 0.25289 * V)
  k_C1C2 = T_correction_Na * 3.1566 * exp(0.36352 + 0.077193 * V)
  k_C2C3 = T_correction_Na * 0.55432 * exp(-0.099074 + 0.036441 * V)
  k_C3C2 = T_correction_Na * 0.00052548 * exp(-0.069102 + 0.0031945 * V)
  k_C2C1 = T_correction_Na * 1.4496 * exp(-0.1566 + 0.058353 * V)
  k_C1O = T_correction_Na * 1.5329 * exp(0.0093193 + 0.041075 * V)
  k_OI1 = T_correction_Na * 1.6164 * exp(0.30763 + 0.0060535 * V)
  k_I1I2 = T_correction_Na * 0.027735 * exp(0.05149 - 0.046865 * V)
  k_I1C1 = T_correction_Na * 1.9046 * exp(-2.484 + 0.020406 * V)
  k_C1I1 = T_correction_Na * 0.00021688 * exp(-0.063438 + 0.0046683 * V)
  norm = O_Na + C1 + C2 + C3 + I1 + I2
  d(C3)/dtime = (-k_C3C2) * C3 / norm + k_C2C3 * C2 / norm
  d(C2)/dtime = (-(k_C2C1 + k_C2C3)) * C2 / norm + k_C1C2 * C1 / norm + k_C3C2 * C3 / norm
  d(C1)/dtime = (-(k_C1C2 + k_C1O + k_C1I1)) * C1 / norm + k_OC1 * O_Na / norm + k_C2C1 * C2 / norm + k_I1C1 * I1 / norm
  d(O_Na)/dtime = (-(k_OC1 + k_OI1)) * O_Na / norm + k_C1O * C1 / norm + k_I1O * I1 / norm
  d(I2)/dtime = (-k_I2I1) * I2 / norm + k_I1I2 * I1 / norm
  d(I1)/dtime = (-(k_I1O + k_I1I2 + k_I1C1)) * I1 / norm + k_I2I1 * I2 / norm + k_C1I1 * C1 / norm + k_OI1 * O_Na / norm
Component Na_Ca_exchanger
  values: P_NCX = 1992.34 picoA, K_mCa = 1.38 millimolar, K_mNai = 87.5 millimolar, k_sat = 0.1, gamma = 0.35
  i_NCX = P_NCX * (exp(gamma * V * F / (R * T)) * Nai^3 * Cao - 2.5 * exp((gamma - 1) * V * F / (R * T)) * Nao^3 * Cai) / ((K_mNai^3 + Nao^3) * (K_mCa + Cao) * (1 + k_sat * exp((gamma - 1) * V * F / (R * T))))
Component sodium_potassium_pump
  values: P_NaK = 9.26 picoA, K_mK = 1 millimolar, K_mNa = 40 millimolar
  i_NaK = P_NaK * Ko * Nai / ((Ko + K_mK) * (K_mNa + Nai) * (1 + 0.1245 * exp((-0.1) * V * F / (R * T)) + 0.0353 * exp((-V) * F / (R * T))))
Component non_specific_Na_current
  values: g_NsNa = 0.022488 nanoS
  E_Na = R * T / F * ln(Nao / Nai)
  i_NsNa = g_NsNa * (V - E_Na)
Component non_specific_K_current
  values: g_NsK = 0.017512 nanoS
  E_K = R * T / F * ln(Ko / Ki)
  i_NsK = g_NsK * (V - E_K)
Component ionic_concentrations
  values: Nai = 10.5731 millimolar, Nao = 140 millimolar, Ki = 153.604 millimolar, Ko = 5.4 millimolar, Cai = 5.38844e-05 millimolar, Cao = 2 millimolar, CRT_total = 0.034 millimolar, CaM_total = 0.012 millimolar, K_D_CRT = 0.0009 millimolar, K_D_CaM = 0.0001 millimolar4, n_CRT = 1, n_CaM = 4
  V_myo = 3.5e-12
  d(Nai)/dtime = (-1) / 1e+15 * (i_Na + i_NsNa + i_NCX * 3 + i_NaK * 3) / (V_myo * F)
  d(Ki)/dtime = (-1e-15) * (i_Kv + i_BK + i_NsK + I_stim - i_NaK * 2) / (V_myo * F)
  d(Cai)/dtime = (-1e-15) * (i_Ca_L + i_Ca_T - i_NCX * 2) / (2 * V_myo * F) / (1 + n_CRT * CRT_total * K_D_CRT * Cai^(n_CRT - 1) / (Cai^n_CRT + K_D_CRT)^2 + n_CaM * CaM_total * K_D_CaM * Cai^(n_CaM - 1) / (Cai^n_CaM + K_D_CaM)^2)